Class: catalytic receptor

Ligands:
Endogenous: CD70 [CD70] (non-selective; human)

Rank order of potency: TRAF2, SIVA (Human)

Target: CD27
Family: Tumour necrosis factor (TNF) receptor family
Genes: human CD27; mouse Cd27; rat Cd27